adenosine 5'-pentaphosphate
Homo sapiens, Comparative Toxicogenomics Database, MeSH C048567

Interactions in context:
- [NUDT10 protein results in increased metabolism of diadenosine 5',5''''-P1,P6-hexaphosphate] which results in increased chemical synthesis of adenosine 5'-pentaphosphate (PMID 12121577)
- [NUDT11 protein results in increased metabolism of diadenosine 5',5''''-P1,P6-hexaphosphate] which results in increased chemical synthesis of adenosine 5'-pentaphosphate (PMID 12121577)
